Reaction: Reduced acceptor + (R)-carvone = (1R,4R)-dihydrocarvone + Acceptor
Not balanced or not checked.

The same reaction in each source database:
- KEGG: (-)-Carvone + Reduced acceptor <=> (1R,4R)-Dihydrocarvone + Acceptor

Names: carvone reductase
EC numbers: 1.3.99.25 (carvone reductase)
Source identifiers: KEGG R06373
MetaNetX MNXR110190
